Curated chemical-gene interactions, Comparative Toxicogenomics Database
Organism: Homo sapiens

The compound results in decreased activity of protein:
- ABCB1, CYP3A4, UGT1A6 (PMID 20041016)
- IYD (PMID 24012475)
- KCNH2 (PMID 28551711)

Interactions in context:
- the compound inhibits the reaction [CD40 protein binds to CD40LG protein] (PMID 21219880)
- the compound inhibits the reaction [EGF protein binds to EGFR protein] (PMID 21219880)
- the compound inhibits the reaction [TNF protein binds to TNFRSF1A protein] (PMID 21219880)
- the compound inhibits the reaction [TNFRSF11A protein binds to TNFSF11 protein] (PMID 21219880)
- the compound inhibits the reaction [TNFSF13B protein binds to TNFRSF13C protein] (PMID 21219880)
- the compound inhibits the reaction [TNFRSF4 protein binds to TNFSF4 protein] (PMID 21219880)
- the compound inhibits the reaction [TNFRSF9 protein binds to TNFSF9 protein] (PMID 21219880)

Compound: Rose Bengal (MeSH D012395)
